1-Benzyl-7,8-dimethoxy-3-phenyl-3H-pyrazolo[3,4-c]isoquinoline
KEGG compound C11563

## Properties
* Formula: C25H21N3O2
* Exact mass: 395.1634
* Mol weight: 395.45

## Cross-references
* PubChem: 13728
* ChEBI: 611
* NIKKAJI: J1.510.971H
